MNXR174399: deoxyribonucleate glycosidase

Reaction: 2,6-diamino-4-hydroxy-5-formamidopyrimidine (MNXM1372002) + a deoxyribonucleic acid (MNXM162317) = a ring-opened 7-methylguanine in DNA (MNXM17361) + H2O (WATER)
Not balanced or not checked.
EC numbers: 3.2.2.23 (DNA-formamidopyrimidine glycosylase)

The same reaction in each source database:
- ModelSEED rxn18019 (deoxyribonucleate glycosidase; 2,6-diamino-4-hydroxy-5(N-methyl)formamidopyrimidine-DNA glycosylase; 2,6-diamino-4-hydroxy-5N-formamidopyrimidine-DNA glycosylase; 3.2.2.23-RXN.c; DNA glycohydrolase [2,6-diamino-4-hydroxy-5-(N-methyl)formamidopyrimide releasing]; DNA-formamidopyrimidine glycosidase; DNA-formamidopyrimidine glycosylase; Fapy-DNA glycosylase; Fpg protein; formamidopyrimidine-DNA glycosylase): H2O + DNA-containing-diamino-hydro-formamidops = 2,6-diamino-4-hydroxy-5-formamidopyrimidine + DNA-N
